Biosynthesis of PG (via CDP-DAG)
================================

LIPID MAPS lipid pathway, Mus musculus gene symbols.

Start: LPA [1-acyl-sn-glycero-3-phosphate], LMGP10050000, formed by Gpam
1. LPA => PA [1,2-diacyl-sn-glycero-3-phosphate], LMGP10010000; enzyme: Agpat4, Agpat6
2. PA => CDP-diacyl glycerol [1,2-diacyl-sn-glycero-3-cytidine-5'-diphosphate], LMGP13010000; enzyme: Cds1
3. CDP-diacyl glycerol => PGP [1,2-diacyl-sn-glycero-3-phospho-(1'-sn-glycerol-3'-phosphate)], LMGP05010000; enzyme: Pgs1
4. PGP => PG [1,2-diacyl-sn-glycero-3-phospho-(1'-sn-glycerol)], LMGP04010000